Automatic matches of the figure's words to Homo sapiens gene names (unchecked): IGF1, MTOR, TSC2, TSC1, RHEB, FOXO3, SIRT1

Caption: SIRT1 functions as an intracellular energy sensor to detect the concentration of NAD+, and regulates metabolic status by deacetylating various target proteins including transcription factors such as FOXO3 and PGC-1α. Dietary energy restriction, exercise and phytochemicals such as resveratrol, EGCG, icariin, butein and fisetin activate SIRT1. AMPK serves as a detector of cellular energy states that is activated when the cellular AMP+ADP)/ATP ratio rises. AMPK and SIRT1 influence each other; activation of AMPK increases the intracellular level of NAD+, thus stimulating the activity of SIRT1 and, in turn, SIRT1 deacetylates liver kinase B1 (LKB1) which can increase the activity of AMPK. AMPK also directly regulates FOXO3. Energy restriction, exercise and resveratrol activate the AMPK pathway, leading to increased NAD+ and SIRT1 activity. The mTOR pathway up-regulates protein synthesis while inhibiting autophagy. IGF-1 activates receptors coupled to the PI3K – Akt pathway which can activate mTOR. SIRT1 negatively regulates mTOR signaling pathway. AMPK inhibits the activity of mTOR complex either by phosphorylating the regulatory-associated protein of mTORC1 or phosphorylation of TSC1/TSC2. Resveratrol, EGCG and curcumin decrease both the expression and phosphorylation of Akt/PKB and PI3K. Likewise, curcumin, resveratrol and gartanin inhibit phosphorylation of mTOR, S6K1 and 4E-BP1. Abbreviations: ADP, adenosine diphosphate; AMP, adenosine monophosphate; ATP, adenosine triphosphate; Akt/PKB, protein kinase B; AMPK, adenosine monophosphate activated protein kinase; EGCG, (−)-Epigallocatechin-3-gallate; FOXO3, forkhead box protein 3; IGF-1, insulin-like growth factor 1; LKB1, liver kinase B1; mTOR, mammalian target of rapamycin complex 1; NAD+, nicotinamide adenine dinucleotide; PGC-1α, peroxisome proliferator-activated receptor gamma coactivator 1-alpha; PI3K, phosphatidylinositol 3-kinase; Rheb, Ras homolog enriched in brain; SIRT1, sirtuin 1; S6K1, S6 kinase 1; TSC1/TSC2, tuberous sclerosis protein 1 or 2; 4E-BP1, eukaryotic translation initiation factor 4E (eIF4E)-binding protein 1.
Paper: Neurohormetic Phytochemicals: An Evolutionary - Bioenergetic Perspective. Vikneswaran Murugaiyah, et al. Neurochem Int. ;89:271-280. PMC4586293, F2
Pathway figure: Neurohormetic Phytochemicals: An Evolutionary - Bioenergetic Perspective
